Compound: Glycosminine
KEGG compound C10688

## Properties
- Formula: C15H12N2O
- Exact mass: 236.0950
- Mol weight: 236.27

## Classification
- Phytochemical compounds > Alkaloids > Alkaloids derived from tryptophan and anthranilic acid > Quinazoline alkaloids

## Cross-references
- CAS: 4765-56-4
- PubChem: 12871
- KNApSAcK: C00002168 C00026245
- NIKKAJI: J1.504.748H
